DAB2
Organism: Homo sapiens
Identifier: P98082
Protein name: Disabled homolog 2

Regulation collected from pathway and interaction resources:
PRKCA (Protein kinase C alpha type) acts on DAB2 [BEL-Large-Corpus, HPRD, NetworKIN, PhosphoNetworks, PhosphoSite, Sparser, phosphoELM; PMID 10542228, 11812785, 17570479, 15212693, 33557943]
PRKCD (Protein kinase C delta type) inhibits (majority of sources) or activates DAB2 [BEL-Large-Corpus, CancerCellMap, Cui2007, HPRD, PhosphoPoint, PhosphoSite, REACH, SIGNOR, Wang, iPTMnet, phosphoELM; PMID 10542228, 11812785, 15280374, 30845955]
PRKCG (Protein kinase C gamma type) activates DAB2 [CancerCellMap, Cui2007, HPRD, PhosphoPoint, PhosphoSite, REACH, SIGNOR, Wang, iPTMnet, phosphoELM; PMID 10542228, 11812785, 30845955]
CAMK2G (Calcium/calmodulin-dependent protein kinase type II subunit gamma) acts on DAB2 [PhosphoSite; PMID 28876503, 33557943]
CDK1 (Cyclin-dependent kinase 1) acts on DAB2 [HPRD, InnateDB, PhosphoPoint, SPIKE; PMID 12881709, 16713569]
CSK (Tyrosine-protein kinase CSK) acts on DAB2 [HPRD, PhosphoPoint, SPIKE; PMID 12473651, 16713569]
FGR (Tyrosine-protein kinase Fgr) acts on DAB2 [HPRD, PhosphoPoint, SPIKE; PMID 12473651, 16713569]
PRKCB (Protein kinase C beta type) acts on DAB2 [BEL-Large-Corpus, CancerCellMap, HPRD, PhosphoPoint, PhosphoSite, SIGNOR, iPTMnet, phosphoELM; PMID 10542228, 11812785]
SRC (Proto-oncogene tyrosine-protein kinase Src) acts on DAB2 [HPRD, PhosphoPoint, SPIKE; PMID 12473651, 16713569]
TGFBR1 (TGF-beta receptor type-1) acts on DAB2 [Cui2007, HPRD, NetPath, PhosphoPoint, SPIKE, Wang; PMID 11387212, 16713569]
TGFBR2 (TGF-beta receptor type-2) acts on DAB2 [CancerCellMap, Cui2007, HPRD, NetPath, PhosphoPoint, SPIKE, Wang; PMID 11387212, 16713569]
AP2A2+AP2B1+AP2M1+AP2S1 complex activates DAB2 [SIGNOR; PMID 11247302]
Signalling regulators without a cited paper, each acts on DAB2: PRKCE [HPRD, PhosphoSite, phosphoELM]; ROCK2 [PhosphoSite]
Signalling regulators without a cited paper, each activates DAB2: SH3GL2 [Cui2007, Wang]
GATA6 (Transcription factor GATA-6) induces transcription of DAB2 [ExTRI, GEREDB, TRRUST, DoRothEA confidence D; PMID 10779506, 16024609]
AR (Androgen receptor) regulates transcription of DAB2 [HTRIdb; PMID 20610535]
E2F4 (Transcription factor E2F4) regulates transcription of DAB2 [HTRIdb; PMID 17531812]
FOXO3 (Forkhead box protein O3) induces transcription of DAB2 [TFactS; PMID 18239069]
FOXP3 (Forkhead box protein P3) induces transcription of DAB2 [ExTRI, NTNU.Curated; PMID 19767570]
SPI1 (Transcription factor PU.1) induces transcription of DAB2 [ARACNe-GTEx, ExTRI, FANTOM4, RegNetwork, TRED, DoRothEA confidence A; PMID 11823414]
VHL (von Hippel-Lindau disease tumor suppressor) induces transcription of DAB2 [SIGNOR, TRRUST; PMID 15824735]
hsa-miR-93 targets the mRNA of DAB2 [miRTarBase; PMID 24037530, 25892549]
hsa-miR-106b targets the mRNA of DAB2 [miRTarBase; PMID 26769181]
Phosphorylation at Ser24 by PRKCA [BEL-Large-Corpus, HPRD, KEA, PhosphoNetworks, PhosphoSite, Sparser, phosphoELM; PMID 10542228, 11812785, 17570479, 15212693, 33557943]; PRKCD [BEL-Large-Corpus, HPRD, KEA, PhosphoSite, REACH, SIGNOR, phosphoELM; PMID 10542228, 11812785, 15280374, 30845955]; PRKCG [HPRD, KEA, PhosphoSite, REACH, SIGNOR, phosphoELM; PMID 10542228, 11812785, 30845955]; PRKCB [BEL-Large-Corpus, HPRD, KEA, PhosphoSite, SIGNOR, phosphoELM; PMID 10542228, 11812785]; PRKCE [HPRD, PhosphoSite, phosphoELM]
Phosphorylation at Ser723 by ROCK2 [PhosphoSite]; CAMK2G [PhosphoSite]
Binding partners, no direction known: AP2A2 [BioGRID, LMPID; PMID 11247302]; AP2M1 [HPRD, SPIKE; PMID 11247302, 16713569]; CAMK2A [Cui2007, Wang]; CLCA1 [Cui2007, Wang]; COX5B [Cui2007, Wang]; DIP2A [HPRD, SPIKE; PMID 11812785, 16713569]; FYN [DOMINO, SPIKE; PMID 17474147]; GRB2 [BioGRID, HPRD, Lit-BM-17, SPIKE; PMID 10542228, 11371563, 9569023, 17474147, 20936779, 22323290, 16713569]; LRP2 [HPRD, SPIKE; PMID 10769163, 16713569]; MIB1 [HPRD, SPIKE; PMID 11812785, 16713569]; MYO6 [BioGRID, HINT, HPRD, Lit-BM-17, SPIKE; PMID 17187061, 11906161, 11967127, 15837803, 18429820, 19805065, 31744880, 33372034, 19855435, 22323290, 16713569]; NCK1 [DOMINO, SPIKE; PMID 17474147]; PIK3R1 [DOMINO, SPIKE; PMID 17474147]; PIN1 [HPRD, InnateDB, SPIKE; PMID 12881709, 16713569]; SH3KBP1 [ELM, Lit-BM-17; PMID 14596919]; SMAD1 [Cui2007, Wang]; SMURF2 [HPRD, SPIKE; PMID 15231748, 16713569]

Intercellular roles and location: intracellular
NetPath pathways: Epidermal growth factor receptor (EGFR); Transforming growth factor beta (TGF-beta) receptor; Wnt
SignaLink pathways: TGF; WNT